Pathway figure: Dysregulation of Neuronal Nicotinic Acetylcholine Receptor–Cholesterol Crosstalk in Autism Spectrum Disorder
Paper: Dysregulation of Neuronal Nicotinic Acetylcholine Receptor–Cholesterol Crosstalk in Autism Spectrum Disorder. Ana Sofía Vallés, et al. Front Mol Neurosci. 2021;14:744597. PMC8604044, F2
Text mining of the figure suggests these Homo sapiens genes: HMGCR, MECP2, SQLE

Caption: Biosynthetic and catabolic pathways in the brain. Cholesterol is the end product of the mevalonate pathway. Three molecules of acetyl-coenzyme A (acetyl-CoA) are required to generate 3-hydroxy-3-methyl-glutaryl CoA (HMG-CoA) which is the substrate of HMG-CoA reductase (HMGCR), the mevalonic acid-generating enzyme. This is the only limiting rate reaction in cholesterol synthesis and is the target of statins, the cholesterol-lowering drugs. Mevalonic acid is then converted to farnesyl diphosphate (farnesyl-PP) and squalene. The latter is then converted to 2,3 oxidosqualene by squalene epoxidase (SQLE). Then a series of enzymes catalyzes the synthesis of zymosterol, which can, in turn, be converted to cholesterol via desmosterol by 24-dehydrocholesterol reductase, also known as the Bloch pathway (operating in astrocytes) or via lathosterol (not shown), which is the precursor of 7-dehydrocholesterol, also known as the Kandutsch-Russell pathway (the minority pathway in neurons). The enzyme 7-dehydrocholesterol reductase, which converts 7-dehydrocholesterol to cholesterol, is defective in patients with SLOS. Cholesterol, in turn, must be converted to 24-S-hydroxycholesterol (24-OHC) by 24-hydroxylase (CYP46) to be able to permeate the blood-brain barrier (BBB). Asperger syndrome (Asperger); Smith–Lemli–Opitz syndrome (SLOS); Rett syndrome (RETT); Fragile-X syndrome (FXS); Apolipoprotein E (ApoE); methyl CpG binding protein 2 (Mecp2); low-density lipoproteins (LDL); high-density lipoproteins (HDL). Figure created using Servier Medical Art Commons Attribution 3.0 Unported License (http://smart.servier.com). Servier Medical Art by Servier is licensed under a Creative Commons Attribution 3.0 Unported License.
